Kinase: Mapk3 (mitogen-activated protein kinase 3)
Species: Mus musculus
Database: PhosphoSitePlus kinase-substrate dataset
Notation: residue and position, then seven residues on each side, with modifiable residues in lower case

Substrates (95):
- Adam17 (a disintegrin and metallopeptidase domain 17): T735 kPFPAPQtPGRLQAL (in vitro, human kinase); T735 kPFPAPQtPGRLQAL (in vivo)
- Aebp1 (AE binding protein 1): T1003 VDPSRPMtPQQRRMQ (in vitro)
- Ager (advanced glycosylation end product-specific receptor): S376 EERKAPEsQEDEEER (in vivo, human kinase)
- Akt1 (Akt serine/threonine kinase 1): T308 KDGAtMKtFCGtPEy in Pkinase (in vivo)
- Arhgap31 (Rho GTPase activating protein 31): T776 tPAPPPPtPLEEEPE (in vivo and in vitro, human kinase); T769 RNLsPPLtPAPPPPt (in vitro, human kinase)
- Atf2 (activating transcription factor 2): T53 IVADQtPtPtRFLKN (in vivo, human kinase); T53 IVADQtPtPtRFLKN (in vivo and in vitro)
- Bcl2 (B cell leukemia/lymphoma 2): S70 RDMAARtsPLRPLVA (in vivo and in vitro, human kinase); S70 RDMAARtsPLRPLVA (in vivo)
- Bcl2l11 (BCL2 like 11): S55 GDRCPHGsPQGPLAP (in vivo); S65 GPLAPPAsPGPFATR (in vivo); S100 FSFDTDRsPAPMsCD (in vivo); T112 sCDKStQtPsPPCQA (in vivo)
- Bik (BCL2-interacting killer): T116 IWSWRVLtPGAWVSP in bcl-2I13 (in vivo, human kinase)
- Btg2 (BTG anti-proliferation factor 2): S147 QMMLGRSsPsKNYVM (in vitro, human kinase)
- Capn2 (calpain 2): S50 GALFQDPsFPALPSS in Peptidase_C2 (in vivo, human kinase)
- Cbx7 (chromobox 7): T119 TNGPPPWtPTLPSSE in CBX7_C (in vitro, human kinase)
- Cdk5 (cyclin dependent kinase 5): Y15 EkIGEGtyGtVFKAK in Pkinase (in vivo, human kinase)
- Cebpb (CCAAT/enhancer binding protein beta): T188 sSssPPGtPSPADAK (in vivo and in vitro, human kinase); T188 sSssPPGtPSPADAK (in vivo and in vitro)
- Cfl1 (cofilin 1, non-muscle): T25 MkVRKSstPEEVKkR in Cofilin_ADF (in vivo, human kinase); T25 MkVRKSstPEEVKkR in Cofilin_ADF (in vivo)
- Cnn3 (calponin 3, acidic): S293 QGtGTNGsEIsDsDy (in vitro)
- Cryab (crystallin, alpha B): S45 FSTATSLsPFYLRPP in Crystallin (in vivo, human kinase)
- Dlc1 (deleted in liver cancer 1): S129 KQDPIPGsPDNSRLQ (in vivo and in vitro, human kinase)
- Dmd (dystrophin, muscular dystrophy): S3059 GPWERAIsPNkVPYY in WW (in vivo, human kinase)
- Dnm1l (dynamin 1-like): S622 PIPIMPAsPQKGHAV (in vivo, human kinase)
- Dusp4 (dual specificity phosphatase 4): T363 ERGKAtPtPTSQFVF (in vivo and in vitro, human kinase); S395 LHsPITTsPSC____ (in vivo and in vitro, human kinase); T361 LRERGKAtPtPTSQF (in vivo and in vitro, human kinase); S390 SNLPYLHsPITTsPS (in vivo and in vitro, human kinase)
- Dusp6 (dual specificity phosphatase 6): S159 DGSCSSSsPPLPVLG (in vivo, human kinase); S197 SATDSDGsPLSNSQP (in vivo, human kinase)
- Egr1 (early growth response 1): S26 PFGSFPHsPTMDNYP (in vitro)
- Elk1 (ETS transcription factor ELK1): S390 LsPIAPRsPAKLSFQ (in vitro); T337 GGQGPERtPGSGTSS (in vitro); S325 RDLELPLsPSLLGGQ (in vitro); S423 LStPVVLsPGPQKP_ (in vitro); S384 IHFWSTLsPIAPRsP (in vivo and in vitro)
- Eps8 (EGFR pathway substrate 8): S624 ADtPsAPsPPPtPAP (in vitro, human kinase); T628 sAPsPPPtPAPVPVP (in vitro, human kinase)
- Esr2 (estrogen receptor 2 (beta)): S87 WPTSGHLsPLATHCQ in ERbeta_N (in vivo); S105 LYAEPQKsPWCEARS in ERbeta_N (in vivo)
- Ets1 (Ets proto-oncogene 1, transcription factor): T38 CADVPLLtPSsKEMM (in vivo and in vitro, human kinase)
- Ets2 (Ets proto-oncogene 2, transcription factor): T72 SCELPLLtPCSKAVM (in vitro)
- Etv1 (ets variant 1): S146 tPSStPVsPLHHASP in ETS_PEA3_N (in vivo); T139 MRPSNPPtPSStPVs in ETS_PEA3_N (in vivo); T143 NPPtPSStPVsPLHH in ETS_PEA3_N (in vivo); S94 KIKKEPHsPCSELGS in ETS_PEA3_N (in vivo)
- Fos (Fos proto-oncogene, AP-1 transcription factor subunit): S32 DSLSYYHsPADSFSS (in vivo, human kinase)
- Fosl2 (fos-like antigen 2): T322 SDSLNsPtLLAL___ (in vivo, human kinase); S320 QSSDSLNsPtLLAL_ (in vivo, human kinase)
- Foxo1 (forkhead box O1): S326 stISGRLsPIMtEQD (in vivo)
- Foxo3 (forkhead box O3): S293 QLSkWPGsPTSRssD (in vivo)
- Gab1 (growth factor receptor bound protein 2-associated protein 1): S552 ELQAPVRsPITRSFA (in vivo, human kinase)
- Gab2 (growth factor receptor bound protein 2-associated protein 2): S612 ALDFQPGsPsPHRKP (in vivo and in vitro, human kinase); S591 PVPSGTNsPAPKKST (in vivo and in vitro, human kinase); S614 DFQPGsPsPHRKPst (in vivo and in vitro, human kinase); Y441 SASSDDNyVPMNPGS (in vitro, human kinase); S469 QSVYIPMsPGPHHFD (in vivo and in vitro, human kinase)
- Gata1 (GATA binding protein 1): S26 VDSALVSsPSDSTGF (in vitro, human kinase); S178 PFFSPTGsPLSSAAY (in vitro, human kinase); S26 VDSALVSsPSDSTGF (in vivo and in vitro)
- Gata4 (GATA binding protein 4): S261 IKPQRRLsASRRVGL (in vivo, human kinase); S105 AYTPPPVsPRFSFPG in GATA-N (in vivo, human kinase)
- Gata6 (GATA binding protein 6): S264 ASARFPYsPSPPMAN in GATA-N (in vivo)
- Gja1 (gap junction protein, alpha 1): S282 tAPLsPMsPPGykLV (in vivo); S279 SsPtAPLsPMsPPGy (in vivo)
- Glra1 (glycine receptor, alpha 1 subunit): S408 PPPAPSKsPEEMRkL (in vivo, human kinase)
- Grm5 (glutamate receptor, metabotropic 5): S1158 LVALtPPsPFRDSVD in GluR_Homer-bdg (in vivo, human kinase); T1155 LEELVALtPPsPFRD in GluR_Homer-bdg (in vivo, human kinase); S1158 LVALtPPsPFRDSVD in GluR_Homer-bdg (in vivo)
- H3f3b (H3.3 histone B): S28 ATkAArksAPSTGGV in Histone (in vitro)
- Irf3 (interferon regulatory factor 3): S171 DPSQQLPsPNVNNFL (in vitro)
- Irs1 (insulin receptor substrate 1): S612 DDGyMPMsPGVAPVP (in vitro)
- Jak2 (Janus kinase 2): S523 GISDVQIsPtLQRHN (in vivo, human kinase)
- Jun (Jun proto-oncogene, AP-1 transcription factor subunit): S73 VGLLKLAsPELERLI in Jun (in vivo); S63 kNsDLLtsPDVGLLK in Jun (in vivo)
- Junb (jun B proto-oncogene, AP-1 transcription factor subunit): S256 RDAtPPVsPINMEDQ (in vivo)
- Kcnd2 (potassium voltage-gated channel, Shal-related family, member 2): S616 EGDDRPEsPEYsGGN (in vivo)
- Klc1 (kinesin light chain 1): S459 YKACKVDsPtVtttL (in vivo and in vitro, human kinase)
- Klf4 (Kruppel-like transcription factor 4 (gut)): S132 ASASSSSsPASSGPA (in vivo, human kinase); S132 ASASSSSsPASSGPA (in vitro)
- Ksr1 (kinase suppressor of ras 1): S443 TTSSTPSsPAPFLTS (in vivo, human kinase); S443 TTSSTPSsPAPFLTS (in vitro)
- Lima1 (LIM domain and actin binding 1): S692 NHVHAQQsPLEPEAP (in vivo and in vitro, human kinase); S360 PMHPKPLsPDARTSs (in vivo and in vitro, human kinase); S602 FRTSsIKsPKAssPS (in vivo and in vitro, human kinase)
- Lin28a (lin-28 homolog A): S200 EEEEEIHsPALLPEA (in vivo and in vitro, human kinase)
- Map2k1 (mitogen-activated protein kinase kinase 1): T292 EtPPRPRtPGRPLsS in Pkinase (in vivo and in vitro); T386 IGLNQPstPtHAASI (in vitro)
- Mapkapk2 (MAP kinase-activated protein kinase 2): T208 TSHNsLttPCYtPYY in Pkinase (in vitro); T320 QsTKVPQtPLHtsRV (in vitro)
- Mcl1 (myeloid cell leukemia sequence 1): T144 ADGsLPStPPPPEEE (in vitro, human kinase)
- Myocd (myocardin): S812 EVLLNSHsPIGKVSD (in vivo and in vitro, human kinase); S859 ELLPGPLsPMHAQLs (in vivo and in vitro, human kinase); T893 TMEWLDLtPPSSTPG (in vivo and in vitro, human kinase); S866 sPMHAQLsPPSVDSS (in vivo and in vitro, human kinase)
- Mzf1 (myeloid zinc finger 1): S336 EEVGGIFsPGFTLQM (in vitro, human kinase); S374 SLSGQIQsPTTEGGF (in vitro, human kinase); S354 TAEPDMMsPHLHVPW (in vitro, human kinase)
- Ndel1 (nudE neurodevelopment protein 1 like 1): T219 ASLsLPAtPVGKGTE in NUDE_C (in vivo)
- Nfatc4 (nuclear factor of activated T cells, cytoplasmic, calcineurin dependent 4): S676 SNGRRKRsPTQSFKF in RHD_dimer (in vivo)
- Noxa1 (NADPH oxidase activator 1): Y252 GHTSPGLyDSLLASR (in vivo)
- Npas4 (neuronal PAS domain protein 4): S580 KLPPsPSsPGNGDCT (in vivo, human kinase); T427 LVCTPPYtPHQPGGC (in vivo, human kinase); T423 LSKDLVCtPPYtPHQ (in vivo, human kinase); S615 GLLtPEAsPVKQSFF (in vivo, human kinase); T611 LVPEGLLtPEAsPVK (in vivo, human kinase); S577 LYEKLPPsPSsPGNG (in vivo, human kinase)
- Nr0b2 (nuclear receptor subfamily 0, group B, member 2): S26 TILYALLsPSPRTRP (in vivo and in vitro, human kinase)
- Nr5a1 (nuclear receptor subfamily 5, group A, member 1): S203 EYPEPYAsPPQQPGP (in vivo, human kinase); S203 EYPEPYAsPPQQPGP (in vivo)
- Ola1 (Obg-like ATPase 1): S232 MVYLVNLsEkDyIRK (in vivo and in vitro, human kinase); Y236 VNLsEkDyIRKKNKW (in vivo, human kinase)
- Papola (poly (A) polymerase alpha): S537 DNSMSVPsPTSAMKT (in vivo and in vitro, human kinase)
- Pgr (progesterone receptor): S294 SPIAPGRsPLATTVV in Prog_receptor (in vivo, human kinase); S294 SPIAPGRsPLATTVV in Prog_receptor (in vitro)
- Pip4p1 (phosphatidylinositol-4,5-bisphosphate 4-phosphatase 1): S169 PVHPGPLsPEPQPMG in Tmemb_55A (in vivo, human kinase); S76 GEDPPPYsPLTsPDs in Tmemb_55A (in vivo, human kinase)
- Pla2g4a (phospholipase A2, group IVA (cytosolic, calcium-dependent)): S505 LNTSYPLsPLRDFss in PLA2_B (in vitro)
- Pparg (peroxisome proliferator activated receptor gamma): S133 PHEEPSNsLMAIECR (in vitro, human kinase); S112 AIkVEPAsPPYYSEK (in vivo, human kinase)
- Ppp1r1a (protein phosphatase 1, regulatory inhibitor subunit 1A): S67 LKSTLsMsPRQRKKM in DARPP-32 (in vitro)
- Prkca (protein kinase C, alpha): T638 TRGQPVLtPPDQLVI in Pkinase_C (in vivo and in vitro)
- Ptk2 (PTK2 protein tyrosine kinase 2): S910 KLQPQEIsPPPTANL (in vivo)
- Ptprr (protein tyrosine phosphatase receptor type R): T253 EPFVAVStPREKVAM (in vivo, human kinase); T253 EPFVAVStPREKVAM (in vitro, rat kinase)
- Pttg1 (pituitary tumor-transforming gene 1): S162 LLHLGPPsPLKTPFL in Securin (in vivo and in vitro, human kinase)
- Pxn (paxillin): S83 yAHQQPPsPLPVyss in Paxillin (in vivo); S130 KQksAEPsPtVMsss in Paxillin (in vitro)
- Ranbp3 (RAN binding protein 3): S58 VKRERtssLtHsEEK (in vivo)
- Rcan1 (regulator of calcineurin 1): S165 FLIsPPAsPPVGWKQ in Calcipressin (in vitro)
- Rps6ka1 (ribosomal protein S6 kinase A1): S369 HQLFRGFsFVATGLM in Pkinase_C (in vivo)
- Rps6ka3 (ribosomal protein S6 kinase A3): S386 HQLFRGFsFVAITSD in Pkinase_C (in vitro)
- Rreb1 (ras responsive element binding protein 1): S970 AGQAEPLsPRPPPCP (in vivo); S161 TTAAAPPsPLKRRRL (in vivo)
- Runx2 (runt related transcription factor 2): S380 DPRQAQSsPPWSYDQ (in vivo, human kinase); S319 SYLSQMTsPSIHSTt (in vivo, human kinase)
- Shc1 (src homology 2 domain-containing transforming protein C1): S36 TPPEELPsPSASSLG (in vitro, human kinase); S36 TPPEELPsPSASSLG (in vivo)
- Sphk1 (sphingosine kinase 1): S225 VASKRPAstLVQKGP (in vivo, human kinase)
- Srrm2 (serine/arginine repetitive matrix 2): S1068 GsLsRsssPVtELtA (in vivo, human kinase); S1068 GsLsRsssPVtELtA (in vitro)
- Star (steroidogenic acute regulatory protein): S232 VLHPLAGsPSKTKLT in START (in vitro, human kinase); S232 VLHPLAGsPSKTKLT in START (in vivo and in vitro)
- Stat1 (signal transducer and activator of transcription 1): S727 tDNLLPMsPEEFDEM in STAT1_TAZ2bind (in vivo and in vitro, human kinase); S727 tDNLLPMsPEEFDEM in STAT1_TAZ2bind (in vivo)
- Stat3 (signal transducer and activator of transcription 3): S727 NtIDLPMsPRTLDSL (in vivo, human kinase)
- Stim1 (stromal interaction molecule 1): S608 PSVPPGGsPLLDSSH (in vivo and in vitro, human kinase); S621 SHSLSPSsPDPDTPs (in vivo and in vitro, human kinase); S575 LVEKLPDsPALAKKT (in vivo and in vitro, human kinase)
- Stmn1 (stathmin 1): S25 QAFELILsPRskEsV in Stathmin (in vitro, human kinase); S25 QAFELILsPRskEsV in Stathmin (in vivo)
- Stxbp1 (syntaxin binding protein 1): S241 DRGFDPSsPVLHELT in Sec1 (in vivo and in vitro); T574 IGSTHILtPQKLLDt in Sec1 (in vitro)
- Tal1 (T cell acute lymphocytic leukemia 1): S122 DGRMVQLsPPALAAP (in vivo)
- Th (tyrosine hydroxylase): S31 KQAEAVtsPRFIGRR in TOH_N (in vitro, human kinase); S31 KQAEAVtsPRFIGRR in TOH_N (in vivo)
- Trp53 (transformation related protein 53): S18 IsLELPLsQEtFsGL in P53_TAD (in vivo and in vitro)
- Zc3hc1 (zinc finger, C3HC type 1): S353 PIVsRtRsWEsssPV (in vitro, human kinase); S358 tRsWEsssPVDRPEL (in vitro, human kinase)
